Organisms with evidence: Glycine max, Arabidopsis thaliana, Camellia sinensis, Catharanthus roseus, Coffea arabica, Helianthus tuberosus, Hordeum vulgare, Lupinus luteus, Solanum tuberosum, Vigna unguiculata
Source: PlantCyc 17.0

Steps:
1. guanosine + ATP => H+ + GMP + ADP (EC 2.7.1.73)
   enzyme: guanosine kinase [Helianthus tuberosus], gene not recorded; inhibited by GMP, GTP, inosine, GDP. Note: Inosine and guanosine kinase activities were detected in purified mitochondria of artichoke. The two activities reside in one enzyme. The inosine kinase activity is inhibited by guanosine, and vise versa. The enzyme has a greater affinity with guanosine than with inosine. Both enzyme activities are dependent on K+, and a divalent cation. Among the tested divalent cations, their effects are as: Ca2+ > Mn2+ > Mg2+ > Co2+.
2. guanosine + H2O => D-ribofuranose + guanine (EC 3.2.2.1)
   enzyme: guanosine nucleosidase [Lupinus luteus], gene not recorded. Note: A partially purified purine nucleosidase from yellow lupin had hydrolytic activity towards inosine, adenosine, guanosine and xanthosine. The highest enzymatic specificity was towards inosine.
3. guanine + 5-phospho-α-D-ribose 1-pyrophosphate => GMP + pyrophosphate (EC 2.4.2.8)
   enzyme: guanine phosphoribosyltransferase [Lupinus luteus], gene not recorded. Note: Adenine phosphoribosyltransferase, guanine phosphoribosyltransferase, and hypoxanthine phosphoribosyltransferase activities were detected in crude extracts of yellow lupin seeds. The enzyme activities dropped markedly during seed germination. The enzyme activities have also been detected in suspension cell culture of Catharanthus roseus. Of the three bases, hypoxanthine is metabolized to the least degree.
   enzyme: guanine phosphoribosyltransferase [Arabidopsis thaliana], encoded by HGPT (AT1G71750); evidence: PMID 17635220. Note: The HGPT enzyme is capable of acting on two different purine substrates, guanine and hypoxanthine, with a higher affinity for the former. Similar to related proteins in humans and yeast, this protein does not act on xanthine in vitro. In addition to working on two substrates, it can catalyze reactions in both directions, however, analysis of the recombinant enzyme indicates that it prefers to catalyze the addition of phosphate to guanine and hypoxanthine, rather than the breakdown of guanosine-5'-phosphate and inosine-5'-phosphate. HGPT likely plays a role in purine salvage during plant growth and development. Elevated expression of the HGPT gene and elevated expression and activity of the HGPT protein appear to occur in organs and/or in developmental stages associated with growth or high levels of metabolism. In particular, HGPT appears to play a role in seed germination because mutant plants that lack HGPT have a reduced germination rate. Characterization of a mutant version of HGPT with an altered ATGA-element reveals the potential importance of this region for the formation of the PPi loop.
4. H2O + adenosine => D-ribofuranose + adenine (EC 3.2.2.7)
   enzyme: adenosine nucleosidase [Arabidopsis thaliana], encoded by URH1 (AT2G36310); evidence: PMID 21235647, 19293370. Note: Uridine ribohydrolase, a critical enzyme for uridine degradation, has only been recently cloned from Arabidopsis An in vitro assay with the recombinant protein revealed that uridine is the preferred substrate CITS: [19293370]|.. xanthosine was also somewhat favored with a maximal catalytic activity only about 6-fold lower than for uridine. Inosine was hydrolyzed at a much lower rate, and adenosine was even less effective as a substrate. NSH1/URH1 can also act on methyluridine. Cytidine was not metabolized as a substrate. Arabidopsis NSH1 over-expression mutants have an increased capability to degrade imported uridine. miRNA- repressed mutants had decreased ability to degrade uridine.
   enzyme: adenosine nucleosidase [Arabidopsis thaliana], encoded by NSH3 (AT5G18860); located in extracellular space, cell wall (sensu Viridiplantae); evidence: PMID 21235647. Note: NSH3 is a extracellular purine nucleosidase that appears to catalyze the hydrolysis of inosine and adenosine [PMID 21235647, 14595688, 15769804]. Although its function has not been confirmed through in vitro assays, the inosine and adenosine hydrolase activities observed in the Arabidopsis thaliana apoplast are almost completely lost in plants lacking NSH3. The enzymatic activity observed in wild type apoplasts yielded a tenfold lower maximal catalytic activity with adenosine than with inosine. Nevertheless, NSH3 may be involved in the salvage of extracellular adenosine created through extracellular ATP signaling. Consistent with that hypothesis, NSH3 transcript levels rise in response to jasmonic acid and wounding, two stimuli that may be linked to extracellular purine metabolism.
   enzyme: adenosine nucleosidase [Lupinus luteus], gene not recorded. Note: A partially purified purine nucleosidase from yellow lupin had hydrolytic activity towards inosine, adenosine, guanosine and xanthosine. The highest enzymatic specificity was towards inosine.
   enzyme: adenosine nucleosidase [Hordeum vulgare], gene not recorded; inhibited by adenine (competitive), L-dithiothreitol; evidence: PMID 861230. Note: The purified barley adenosine nucleosidase has narrow substrate specificities, compared to other purine nucleosidases. Among the naturally occurring nucleosides, only adenosine and deoxyadenosine are hydrolyzed. The adenosine hydrolysis product, adenine, is a strong competitive inhibitor, whereas ribose does not inhibit the enzyme.
5. adenine + 5-phospho-α-D-ribose 1-pyrophosphate => AMP + pyrophosphate (EC 2.4.2.7)
   enzyme: adenine phosphoribosyltransferase [Arabidopsis thaliana], encoded by AT4G22570, AT1G80050
   enzyme: adenine phosphoribosyltransferase [Lupinus luteus], gene not recorded. Note: Adenine phosphoribosyltransferase, guanine phosphoribosyltransferase, and hypoxanthine phosphoribosyltransferase activities were detected in crude extracts of yellow lupin seeds. The enzyme activities dropped markedly during seed germination. The enzyme activities have also been detected in suspension cell culture of Catharanthus roseus. Of the three bases, hypoxanthine is metabolized to the least degree.
   enzyme: adenine phosphoribosyltransferase [Arabidopsis thaliana], encoded by AT1G27450; evidence: PMID 12010467. Note: The Arabidopsis genome has five adenine phosphoribosyltransferase sequences. APT1, APT2 and APT3 have been cloned, over-expressed, and their catalytic properties characterized. All three isozymes bind adenine efficiently. APT1 is 42-80 times more efficient, judged by Vmax/Km, in metabolizing adenine than that of APT2 and APT3. The three isozymes also metabolize cytokinins. The kinetic properties of the three isozymes suggest they contribute primarily in adenine salvage.

Genes (6): HGPT, URH1, NSH3, AT4G22570, AT1G80050, AT1G27450

The pathway described above is: purine nucleosides salvage II (plant)

Identifier: PWY-5043
Pathway class: Purine Nucleotide Salvage
Sub-pathways: guanine and guanosine salvage III; guanine and guanosine salvage II; adenine and adenosine salvage II
Expected taxonomic range: Embryophyta
References: PMID 16662981, 16656820, 11115893, 12010467

Summary:
Purine bases and nucleosides released as by-products of cellular metabolism or from the catabolism of nucleic acids can be recycled by plants via a salvage pathway. Guanosine is an intermediate of catabolism of guanine nucleotides (see guanosine nucleotides degradation II). It can be recycled to guanine nucleotides either directly by guanosine kinase, or via guanine by consequent conversions mediated by guanosine nucleosidase and guanine phosphoribosyltransferase. Guanosine may also be converted to xanthosine, which can be used by some plants in theobromine or caffeine biosynthesis. Alternatively, guanosine can be catabolized in the conventional purine degradation pathway via xanthine. In contrast to bacteria which can convert GMP to IMP by GMP reductase, this enzyme activity is not detected in plants. Adenosine can be recycled to adenine nucleotides in similar ways as guanosine. In contrast to animals which primarily recycle adenosine to inosine by adenosine deaminase, most plants do not salvage adenosine via this route since adenosine deaminase is not present in most plants. Alternatively, adenine nucleotides are degraded by firstly converting AMP to IMP, catalyzed by AMP deaminase. IMP is further converted to xanthine by alternative routes. Xanthine then enters the conventional purine degradation pathway.
